Curated chemical-gene interactions, Comparative Toxicogenomics Database
Organism: Homo sapiens

Interactions in context:
- the compound binds to and results in increased activity of RXRA protein (PMID 16731579)
- the compound binds to and results in increased activity of RXRB protein (PMID 12970175)

Effects on cell and tissue processes:
- the compound analog affects cellular component organization, in Bone and Bones, Cell Line, Tumor (PMID 35483669)
- UVI 3003 inhibits the reaction [the compound analog affects cellular component organization], in Bone and Bones, Cell Line, Tumor (PMID 35483669)
- [the compound analog results in increased transcription coregulator activity] which results in increased positive regulation of retinoic acid receptor signaling pathway, in Bone and Bones, Cell Line, Tumor (PMID 35483669)
- the compound analog results in increased transcription coregulator activity, in Bone and Bones, Cell Line, Tumor (PMID 35483669)

Compound: Methoprene (MeSH D008726)
